Pathway figure: Proposed mechanisms involved in the anti-fibrotic activity of curcumin by inhibiting the activation of PSCs to acquire myofibroblast-like phenotypes
Paper: Selective phytochemicals targeting pancreatic stellate cells as new anti-fibrotic agents for chronic pancreatitis and pancreatic cancer. Puvanesswaray Ramakrishnan, et al. Acta Pharm Sin B. 2020 Mar;10(3):399-413. PMC7049637, F2
Automatic matches of the figure's words to Homo sapiens gene names (unchecked): PSC, IL6, IL16, ACTA2, FN1

Caption: Proposed mechanisms involved in the anti-fibrotic activity of curcumin by inhibiting the activation of PSCs to acquire myofibroblast-like phenotypes. Curcumin attenuates the production of TNF-α-induced MCP-1. Besides, it can also significantly reduce the activation of MAPKs signaling, such as c-Jun N-terminal kinase (JNK), P38 MAPK and ERK, which are pivotal in stimulating the production of inflammatory cytokines and mediators. Additionally, curcumin further down-regulates NF-κB signaling pathway by reducing its subunit P65. Apart from these, curcumin can notably reduce the gene expression of α-SMA, IL-1β, Col I and Col III as well as diminish PSCs activation by downregulating the mRNA expression levels of several fibrogenic mediators, including Acta 2, Col-α1 and FN1, under the stimulating effects of TGF-β.
